# CD33
Class: protein
Family: CD33-related SIGLECs; CD molecules; Other immune checkpoint proteins
Genes: human CD33; mouse Cd33; rat Cd33

Ligands:
1. Approved drug: gemtuzumab ozogamicin (antibody, binding, selective; human; PMID 10720144)
2. lintuzumab (antibody, binding; pKd 10.0; human; PMID 1458463)
3. vadastuximab talirine (antibody, binding, selective; pKd 9.3; human; PMID 23770776)